Pathway figure: Gene Expression Profiling of Lymphoblasts from Autistic and Nonaffected Sib Pairs: Altered Pathways in Neuronal Development and Steroid Biosynthesis
Paper: Gene Expression Profiling of Lymphoblasts from Autistic and Nonaffected Sib Pairs: Altered Pathways in Neuronal Development and Steroid Biosynthesis. Valerie W. Hu, et al. PLoS One. 2009;4(6):e5775. PMC2685981, F3
Text mining of the figure suggests these Homo sapiens genes: POMC, ESR1, SRD5A1, SCARB1, HGF, ICAM1, CD4, GATA3, ENG, TGFA, CD81, BCL6, IL13, TGFB1, CD9, IL5, AKT1, PPARG, CD28, NFKBIZ, CSF3, PTEN, TNFSF4, CXCR4, SHH, FN1, IL4, PF4, IL1B, IL15, HSPD1, SRC, MAPK14

Caption: Color coding of entities associated with gene network: Red – upregulated genes; pink – other genes which are part of the regulatory network constructed by the pathway analysis program; green - small molecules; orange - functional class; purple - disorders.
